ChiR regulon
Thermotoga neapolitana DSM 4359, RegPrecise 3

Biological process: Chitobiose utilization
Effector: Chitobiose
Regulator family: ROK
Regulator locus tag: CTN_1770
Regulog: ChiR - Thermotogales
Regulator type: Transcription factor
Regulation mode: repressor
Size: 8 genes in 1 operons
Method: comparative genomics reconstruction; positions are relative to the first gene's start codon

Regulated operons:
Operon chiR-cbsA-cbsA-chiE-chiF-chiG-nagB-nagA
  Site: TAGTTGCTTGCAACACGCAACTA at -44 (score 6.8)
  chiR (CTN_1770): Regulator of chitobiose utilization ChiR, ROK family
  cbsA (CTN_1769): Beta-hexosaminidase (EC 3.2.1.52)
  cbsA (CTN_1768): Beta-hexosaminidase (EC 3.2.1.52)
  chiE (CTN_1767): Predicted chitobiose ABC transport system, sugar-binding protein
  chiF (CTN_1766): Predicted chitobiose ABC transport system, permease protein 1
  chiG (CTN_1765): Predicted chitobiose ABC transport system, permease protein 2
  nagB (CTN_1764): Glucosamine-6-phosphate deaminase [isomerizing], alternative (EC 3.5.99.6)
  nagA (CTN_1763): N-acetylglucosamine-6-phosphate deacetylase (EC 3.5.1.25)
